Pathway: L-isoleucine biosynthesis
Organism: Deinococcus geothermalis (strain DSM 11300 / CIP 105573 / AG-3a)

Class: Amino-acid biosynthesis

Sub-pathway: L-isoleucine from 2-oxobutanoate
Step 2 of 4: Ketol-acid reductoisomerase (NADP(+)), gene ilvC (Dgeo_0600), UniProt Q1J0T2, EC 1.1.1.86
  (2R)-2,3-dihydroxy-3-methylbutanoate + NADP(+) = (2S)-2-acetolactate + NADPH + H(+) [RHEA:22068]
  (2R,3R)-2,3-dihydroxy-3-methylpentanoate + NADP(+) = (S)-2-ethyl-2-hydroxy-3-oxobutanoate + NADPH + H(+) [RHEA:13493]
  Cofactors: Mg(2+)
  Evidence for the pathway: by sequence model
Step 3 of 4: Dihydroxy-acid dehydratase, gene ilvD (Dgeo_1240), UniProt Q1IYZ8, EC 4.2.1.9
  (2R)-2,3-dihydroxy-3-methylbutanoate => 3-methyl-2-oxobutanoate + H2O [RHEA:24809]
  (2R,3R)-2,3-dihydroxy-3-methylpentanoate => (S)-3-methyl-2-oxopentanoate + H2O [RHEA:27694]
  Cofactors: [2Fe-2S] cluster, Mg(2+)
  Evidence for the pathway: by sequence model
